Methimazole
Bos taurus, Comparative Toxicogenomics Database, MeSH D008713

Methimazole analog binds to protein:
- ALB (PMID 25641192)

Interactions in context:
- Methimazole inhibits the reaction [[LPO protein co-treated with Hydrogen Peroxide] results in increased oxidation of Albuterol] (PMID 19462961)
- Methimazole inhibits the reaction [[LPO protein co-treated with Hydrogen Peroxide] results in increased oxidation of Fenoterol] (PMID 19462961)
- Methimazole inhibits the reaction [TSHB protein results in increased secretion of Thyroxine] (PMID 20530234)
